Organism: Salvelinus fontinalis (Brook trout) (Salmo fontinalis)

Member: NADPH:adrenodoxin oxidoreductase, mitochondrial, gene fdxr, UniProt P82861, EC 1.18.1.6
  2 reduced [adrenodoxin] + NADP(+) + H(+) = 2 oxidized [adrenodoxin] + NADPH [RHEA:42312]
  Cofactors: FAD
  Location: Mitochondrion inner membrane; Peripheral membrane protein
  Function: Serves as the first electron transfer protein in all the mitochondrial P450 systems including cholesterol side chain cleavage in all steroidogenic tissues, steroid 11-beta hydroxylation in the adrenal cortex, 25-OH-vitamin D3-24 hydroxylation in the kidney, and sterol C-27 hydroxylation in the liver.
  Evidence for the pathway: by similarity

Pathway: Steroid metabolism in Salvelinus fontinalis (Brook trout) (Salmo fontinalis).
